Organism: Homo sapiens
Source: CollecTRI2
Regulator class: other regulator or complex
Content: signed links from curated resources and from text mining of abstracts (ExTRI2); counts in brackets are statements of an increase or a decrease

Repressed targets (1):
- PPARGC1A (PPARG coactivator 1 alpha): GOA; PMID 23021218

Regulator: TRPV1 (transient receptor potential cation channel subfamily V member 1)
